oligoxyloglucan reducing-end-specific cellobiohydrolase
EC 3.2.1.150
Class: Hydrolases > Glycosylases > Glycosidases, i.e. enzymes that hydrolyse O- and S-glycosyl compounds
Systematic name: oligoxyloglucan reducing-end cellobiohydrolase

Reaction
Hydrolysis of cellobiose from the reducing end of xyloglucans consisting of a (1->4)-beta-linked glucan carrying alpha-D-xylosyl groups on O-6 of the glucose residues. To be a substrate, the first residue must be unsubstituted, the second residue may bear a xylosyl group, whether further glycosylated or not, and the third residue, which becomes the new terminus by the action of the enzyme, is preferably xylosylated, but this xylose residue must not be further substituted.

Comment
The enzyme is found in the fungus Geotrichum sp. M128. The substrate is a hemicellulose found in plant cell walls.

Orthologs
oligoxyloglucan reducing-end-specific cellobiohydrolase (XGCA, K18651)

History
EC 3.2.1.150 created 2003

References
Yaoi K and Mitsuishi Y. Purification, characterization, cloning, and expression of a novel xyloglucan-specific glycosidase, oligoxyloglucan reducing end-specific cellobiohydrolase. J Biol Chem 277:48276-81 (2002) PMID:12374797
